trans-4-hydroxy-L-proline hydro-lyase
KEGG reaction R11819

Equation:
Hydroxyproline <=> (S)-1-Pyrroline-5-carboxylate + H2O

Compounds:
* H2O (C00001, H2O)
* Hydroxyproline (C01157, C5H9NO3)
* (S)-1-Pyrroline-5-carboxylate (C03912, C5H7NO2)

Substrate-product pairs:
* Hydroxyproline / (S)-1-Pyrroline-5-carboxylate (RC03501)

Pathways:
* Arginine and proline metabolism (map00330)
* Metabolic pathways (map01100)

Enzymes:
* trans-4-hydroxy-L-proline dehydratase (EC 4.2.1.172)

Orthologs:
* trans-4-hydroxy-L-proline dehydratase (pflD, K23121)

Cross-references:
* RHEA: 54647
